# POLR1C
Organism: Homo sapiens
Identifier: O15160
Protein name: DNA-directed RNA polymerases I and III subunit RPAC1

Regulation collected from pathway and interaction resources:
- Signalling regulators without a cited paper, each activates POLR1C: CDK4, CLK2, FGR, STK17A [Wang]
- Binding partners, no direction known: BIRC7 [HuRI, IntAct; PMID 25416956, 32296183]; CBY2 [HuRI, IntAct; PMID 27107012, 32296183]; GRPEL1 [HuRI, IntAct; PMID 32296183]; HNRNPH1 [HuRI, IntAct; PMID 32296183]; IKZF3 [HuRI, IntAct; PMID 25416956, 27107012, 31515488, 32296183]; KCTD1 [HuRI, IntAct; PMID 25416956, 32296183]; MKRN3 [HuRI, IntAct; PMID 27107012, 32296183]; NFKBIB [HPRD, NetPath, SPIKE, Wang; PMID 14743216, 17145710]; NME1 [HPRD, HuRI, IntAct, SPIKE; PMID 16189514, 21988832, 25416956, 31515488, 32296183]; POLR1D [BioGRID, HINT, HPRD, HuRI, IntAct, Lit-BM-17, SPIKE; PMID 37222571, 33335104, 33558764, 33558766, 33674783, 33961781, 34671025, 34675218, 34887565, 35271311, 36271492, 37165065, 8955128, 16189514, 21988832, 25416956, 32296183]; POLR1D [BioGRID, HINT, HPRD, HuRI, IntAct, Lit-BM-17, SPIKE; PMID 37222571, 33335104, 33558764, 33558766, 33674783, 33961781, 34671025, 34675218, 34887565, 35271311, 36271492, 37165065, 8955128, 16189514, 21988832, 25416956, 32296183]; POLR1E [BioGRID, HINT, HPRD, IntAct, Lit-BM-17, SPIKE; PMID 9254723, 15226435, 17353931, 33961781, 35271311]; POLR2J [HINT, HuRI, IntAct; PMID 33961781, 21988832, 25416956, 32296183]; POLR3G [HINT, InnateDB; PMID 33961781, 35271311, 19631370]; SMN1 [HuRI, IntAct; PMID 25416956, 32296183]; TFIP11 [HuRI, IntAct; PMID 27107012, 32296183]; TNFAIP1 [HuRI, IntAct; PMID 21988832, 25416956, 32296183]; TRIM27 [HuRI, IntAct; PMID 25416956, 32296183]; TSC22D4 [HuRI, IntAct; PMID 25416956, 32296183]; WRN [HPRD, SPIKE; PMID 11971179]

Intercellular roles and location: intracellular
NetPath pathways: Tumor necrosis factor (TNF) alpha